Osmoregulated periplasmic glucan (OPG) biosynthesis in Escherichia coli O157:H7 (strain EC4115 / EHEC)

Class: Glycan metabolism

Member: Phosphoglycerol transferase I, gene mdoB (ECH74115_5872), UniProt B5Z4P2, EC 2.7.8.20
  a phosphatidylglycerol + a membrane-derived-oligosaccharide D-glucose = a 1,2-diacyl-sn-glycerol + a membrane-derived-oligosaccharide 6-(glycerophospho)-D-glucose.
  Location: Cell inner membrane; Multi-pass membrane protein
  Function: Transfers a phosphoglycerol residue from phosphatidylglycerol to the membrane-bound nascent glucan backbones.
  Evidence for the pathway: by sequence model
Member: Glucans biosynthesis protein C, gene mdoC (ECH74115_1427), UniProt B5YVR9, EC 2.1.-.-
  Location: Cell membrane; Multi-pass membrane protein
  Function: Necessary for the succinyl substitution of periplasmic glucans. Could catalyze the transfer of succinyl residues from the cytoplasmic side of the membrane to the nascent glucan backbones on the periplasmic side of the membrane.
  Evidence for the pathway: by sequence model
Member: Glucans biosynthesis protein G, gene mdoG (ECH74115_1428), UniProt B5YVS0
  Location: Periplasm
  Function: Involved in the biosynthesis of osmoregulated periplasmic glucans (OPGs).
  Evidence for the pathway: by sequence model
